Pathway figure: Network analysis from RNA seq
Paper: Zinc Chelation Specifically Inhibits Early Stages of Dengue Virus Replication by Activation of NF-κB and Induction of Antiviral Response in Epithelial Cells. Meenakshi Kar, et al. Front Immunol. 2019;10:2347. PMC6779808, F6
Candidate Homo sapiens genes, from OCR of the figure and alias matching: NPAS1, ATRX, HSPA1B, TUT4, FOXJ1, NBPF3, NFE2, RAD52, RALGDS, TNFRSF10D, ZNF74, EXO5, HSPA14, UBTF, RBM5
Candidate Mus musculus genes, from OCR of the figure and alias matching: Npas1, Atrx, H3, Hspa1b, Tut4, Foxj1, Nfe2, Rad52, Ralgds, act, Exo5, Hspa14, Ubtf, Rbm5

Caption: Network analysis from RNA seq. Figure shows one of the functional networks (post-translational modification and protein folding) identified from the list of differentially expressed genes obtained from DMSO and TPEN treatment conditions by RNA seq analysis using ingenuity pathway analysis tool. Please see materials and methods section for further details.
